A pathway in Homo sapiens.

How the pathway is wired (the order is not curated; it follows the arrows of the diagram):
1. (GUCA2A, GUCA2B) leads to GUCY2E (GUCY2EP)
2. GUCY2E (GUCY2EP) leads to Cyclic GMP
3. Cyclic GMP leads to Myometrial relaxation (dashed line)
4. ADM leads to (ADMR (ACKR5), CMKOR1 (ACKR3))
5. RLN1 leads to (LGR7 (RXFP1), LGR8 (RXFP2))
6. (LGR7 (RXFP1), LGR8 (RXFP2)) leads to IGFBP (dashed line)
7. IGFBP leads to Cell growth (dashed line)
8. CALCA leads to RCP9 (CRCP)
9. CRH leads to CRHR1
10. CRHR1 leads to GNAS
11. GNAS leads to Gbg
12. GNAS leads to Adenylyl cyclases
13. Adenylyl cyclases leads to Cyclic AMP
14. Cyclic AMP leads to GUCY2E (GUCY2EP) (with CRHR1; dashed line)
15. Cyclic AMP leads to GUCY1A3 (GUCY1A1) (dashed line)
16. Cyclic AMP leads to Myometrial relaxation (dashed line)
17. Cyclic AMP leads to PRKAR2B:PRKACB:PRKAR2A:PRKAR1A:PRKAR1B:PRKACA complex
18. GUCY1A3 (GUCY1A1) leads to Cyclic GMP
19. PRKAR2B:PRKACB:PRKAR2A:PRKAR1A:PRKAR1B:PRKACA complex inhibits MYLK2
20. PRKAR2B:PRKACB:PRKAR2A:PRKAR1A:PRKAR1B:PRKACA complex leads to (ATF4, CREBL1 (ATF6B), ATF1, ATF5, ATF3, CREB3, ATF2, CREB1)
21. MYLK2 leads to MYLK2
22. MYLK2 + ATP leads to (MYL4, MYL2) + ADP
23. CORIN leads to GUCY2E (GUCY2EP)
24. OXT leads to OXTR
25. OXTR leads to GNAQ + Gbg (with EDG2 (LPAR1); inhibited by (GRK4, ARRB2, GRK5, GRK6, ARRB1))
26. GNAQ leads to Phospholipase-C
27. Phospholipase-C leads to IP3 (with Pip2)
28. IP3 leads to (ITPR3, ITPR1, ITPR2)
29. (ITPR3, ITPR1, ITPR2) leads to Calcium mobilization (dashed line)
30. Calcium mobilization leads to PKC
31. Calcium mobilization leads to (CALM3, CALM2, CALM1)
32. PKC inhibits (CNN1, CNN2)
33. PKC leads to MAPK (dashed line)
34. MAPK leads to CALD1
35. (CALM3, CALM2, CALM1) leads to Camk2
36. (CALM3, CALM2, CALM1) leads to MYLK2 (inhibited by Camk2)
37. LPA leads to EDG2 (LPAR1)
38. EDG2 (LPAR1) inhibits Cyclic AMP (dashed line)
39. Ca2+ leads to Calcium influx (promoted by CACNB3)
40. Calcium influx leads to PKC
41. Ca2+ leads to Calcium influx (promoted by SLC8A1)
42. (RAMP1, RAMP2, RCP9 (CRCP), RAMP3) leads to GNAS
43. LGR8 (RXFP2) leads to GNAS
44. CMKOR1 (ACKR3) leads to GNAS
45. Na+ leads to Na+ (promoted by SLC8A1)
46. RGS inhibits GNAQ
47. (GRK5, GRK4, ARRB2, GRK6, ARRB1) inhibits GNAS
48. DGKZ inhibits DAG (http://www.ncbi.nlm.nih.gov/LocusLink/LocRpt.cgi?l=8525)
49. DAG leads to PKC
50. Pip2 leads to DAG
51. PKC inhibitor 1 inhibits PKC
52. (RYR1, ATP2A3, RYR2, GSTO1, RYR3, ATP2A2) leads to Calcium mobilization (dashed line)
53. Pge2 leads to (PDE4D, PDE4B) (dashed line)
54. (PDE4D, PDE4B) inhibits Cyclic AMP
55. (NOS1, NOS3) leads to NO
56. NO leads to Myometrial relaxation (dashed line)
57. PKIB:PKIG:PKIA complex inhibits PRKAR2B:PRKACB:PRKAR2A:PRKAR1A:PRKAR1B:PRKACA complex
58. MYL4 + ATP leads to Myometrial contraction + ADP (inhibited by CALD1, (CNN1, CNN2); with (ACTA2, ACTG1, ACTB, ACTC (ACTC1), ACTA1))
59. FOS:JUN complex -> (OXTR, GJA1) (transcription/translation) (with IL6:IL1B:MAFF complex, SP1:ETS2:NFKB1 complex, GABPB2 (GABPB1):GABPA complex)
60. (OXTR, GJA1) leads to Myometrial contraction (dashed line)

Also drawn, without a connecting line: CAMK2G:CAMK2D:CAMK2B:CAMK2A complex; PRKCZ:PRKCG:PRKCE:PRKCH:PRKCB1:PRKCQ:PRKCA:PRKD1:PRKCD complex; YWHAB:YWHAH:YWHAZ:YWHAE:SFN:YWHAG:YWHAQ complex; PLCG2:PLCD1:PLCG1:PLCB3 complex; RGS1; RGS10; RGS2; RGS11; RGS3; RGS14; RGS4; RGS16; RGS5; RGS17; RGS6; RGS18; RGS7; RGS19; RGS9; RGS20; GNB1; GNGT1; GNG7; IGFBP1; ADCY1; ADCY6; GNB2; GNG2; GNG8; IGFBP2; ADCY2; ADCY7; GNB3; GNG3; GNG11; IGFBP3; ADCY3; ADCY8; GNB4; GNG4; GNG12; IGFBP4; ADCY4; ADCY9; GNB5; GNG5; GNG13; IGFBP5; ADCY5; IGFBP6

Members (156): RAMP1, IGFBP6, GNG13, RGS11, PRKCZ, ADCY5, RYR1, ATP2A3, ATF4, GUCY2EP, PRKAR2B, PRKCG, ADCY2, PRKCE, IGFBP5, GRK4, GNB3, GNG3, PKIB, FOS, GRK5, OXTR, MYLK2, GNG12, RGS2, GNG2, RGS6, JUN, ADCY3, GNG7, PRKACB, ATF6B, ACTA2, RAMP2, ACKR5, CALCA, ADCY8, ADCY1, ARRB2, ATF1, NOS1, RGS17, PRKCH, RYR2, RGS18, YWHAB, IL6, GRK6, CRCP, RXFP1, CNN1, YWHAH, CAMK2G, RGS7, MYL4, RGS1, PRKCB, LPAR1, RAMP3, CAMK2D, PRKCQ, NOS3, CALD1, GSTO1, CRH, PRKCA, YWHAZ, CNN2, PRKAR2A, GNB2, GNG11, IGFBP4, RYR3, RGS10, DGKZ, RGS5, ATP2A2, IGFBP2, RGS20, GNAQ, GNB5, YWHAE, OXT, PRKAR1A, RGS9, SFN, ADCY7, ATF5, PLCG2, IL1B, GNG5, ADM, RGS16, ITPR3, PRKD1, ACTG1, GNG8, RXFP2, GNB4, PRKAR1B, RGS19, ACTB, CORIN, GABPB1, PRKCD, SP1, GABPA, ADCY6, GUCA2A, ITPR1, CAMK2B, CRHR1, RLN1, PDE4D, ETS2, ATF3, ADCY4, PLCD1, RGS4, RGS14, SLC8A1, GUCA2B, ARRB1, GJA1, YWHAG, CACNB3, ACKR3, IGFBP1, PKIG, PDE4B, GNGT1, PKIA, YWHAQ, CREB3, ACTC1, IGFBP3, PLCG1, GNAS, MAFF, PRKACA, CALM3, ATF2, GNG4, CALM2, ADCY9, CALM1, ACTA1, GNB1, MYL2, RGS3, ITPR2, PLCB3, CAMK2A, NFKB1, CREB1, GUCY1A1

Compounds: ATP (CAS 1927-31-7), Cyclic AMP (HMDB0000058), ADP (CAS 58-64-0), Cyclic GMP (HMDB0001314)

Pathway name: Myometrial relaxation and contraction pathways
Homo sapiens pathway, WikiPathways WP289
Classified as: smooth muscle cell; signaling pathway

This pathway illustrates signaling networks implicated in uterine muscle contraction at labor and quiescence throughout gestation (pregnancy). The muscle of the uterus, responsible for contractile activity is the myometrium. Genes in this pathway are either transcribed in myometrial muscle cells or act upon the myometrium to regulate contraction. The left half of this pathway illustrates pathways of myometrial relaxation that are active throughout normal gestation. These signaling events act to suppress coordinated contractions to prevent the early onset of labor at term, largely via activation of the adenylyl-cyclase thrhough G-protein coupled receptors. On the right side of this pathway are signaling components involved in the activation of uterine contractions at labor, in particular, activation of calcium mobilization via Oxytocin mediated binding to the Oxytocin G-protein coupled receptor. Additional genes implicated in this pathway, based on microarray expression profiling of gestation, term and postpartum of term mice are also included (e.g., Guca2b, Rdc1, Edg2) have also been included. For a detailed description of this pathway see: Salomonis et al. 


Proteins on this pathway have targeted assays available via the CPTAC Assay Portal.

Diagram labels: Regulators of G-protein signaling (RGS); Activation via CRH and cAMP; PKC; PKC inhibitor 1; Mg2+; Transcription factors; Phospholipase-C; Camk2; Gbg; IGFBP; Adenylyl cyclases; Pi +; Predicted Cxn43; Nucleus; AP-1 complex; Transcriptional regulation; Ets complex; Predicted OT-R
Notes on components:
- ADCY5: There is no SwissProt entry for a full-length sequence in mouse. This EST is from the Affymetrix Murine6500 chip.
- GUCY2E (GUCY2EP): PMID: 11854458
- ADCY2: There is no SwissProt entry for a full-length sequence in mouse. This EST is from the Affymetrix Murine6500 chip.
- PRKCE: This EST is listed on the Affymetrix Murine6500 chip. The SwissProt entry name is KPCE MOUSE.
- FOS: PMID: 10218980 PMID: 7628395 [
- JUN: PMID: 10218980
- CALCA: CRF HUMAN PMID: 11854458
- NOS1: PMID: 11854458
- LGR7 (RXFP1): PMID: 11809971
- NOS3: PMID: 11854458
- CRH: CRF HUMAN PMID: 11854458
- YWHAZ: PMID: 9861170 PMID: 1317796
- OXTR: Sladek SM, Westerhausen-Larson A, Roberts JM. PMID: 10377025
- LGR8 (RXFP2): PMID: 11809971 LGR8 MOUSE
- ADCY4: There is no SwissProt entry for a full-length sequence in mouse. This EST is from the Affymetrix Murine6500 chip.
- CMKOR1 (ACKR3): PMID: 10614663
- IGFBP3: Relaxin is a member of the Insulin Growth Factor family of proteins. IGFBP-3 binds IGFII preferentially. (SwissProt).
- MAFF: OMIM: Inoue et al. (1994) demonstrated that the US-2 element in the promoter of the human oxytocin receptor gene (OXTR; 167055) binds specifically nuclear proteins from human myometrium at parturition. Using the US-2 element in a yeast 1-hybrid system to screen a human myometrium cDNA library, Kimura et al. (1999) isolated a full-length cDNA encoding the homolog of chicken MafF. Human MAFF encodes a deduced 164-amino acid protein with a predicted molecular mass of 17.8 kD. Like other small MAF proteins (e.g., MAFG, 602020), it contains an extended leucine zipper structure and lacks an N-terminal transactivating domain. Northern blot analysis showed a strong 2.6-kb signal in mRNA from term myometrium and from kidney, but not from nonpregnant myometrium. The MAFF protein is also preferentially expressed in term myometrium. The authors concluded that MAFF plays a role in OXTR gene upregulation at term.
- NFKB1: Localization of regulatory protein binding sites in the proximal region of human myometrial connexin 43 gene. Echetebu CO, Ali M, Izban MG, MacKay L, Garfield RE. PMID: 10421804
- GUCY1A3 (GUCY1A1): PMID: 11854458
References:
- Méhats C et al. (2001) Is up-regulation of phosphodiesterase 4 activity by PGE2 involved in the desensitization of beta-mimetics in late pregnancy human myometrium? J Clin Endocrinol Metab. PMID 11701706
- Salomonis N et al. (2005) Identifying genetic networks underlying myometrial transition to labor. Genome Biol. PMID 15693941
- Aggelidou E et al. (2002) Up-regulation of nitric oxide synthase and modulation of the guanylate cyclase activity by corticotropin-releasing hormone but not urocortin II or urocortin III in cultured human pregnant myometrial cells. Proc Natl Acad Sci U S A. PMID 11854458